Type: complex
Organism: Homo sapiens

Curated causal relations that act on it:
PCCA (Propionyl-CoA carboxylase alpha chain, mitochondrial) is a component of [this complex].
  Evidence (PMID 15890657; Homo sapiens): Propionyl-CoA carboxylase ([this complex]) is a biotin-dependent mitochondrial enzyme that catalyzes the conversion of propionyl-CoA to D-methylmalonyl-CoA. [this complex] consists of two heterologous subunits, alpha [this complex] and beta [this complex], which are encoded by the nuclear PCCA and PCCB genes, respectively.

PCCB (Propionyl-CoA carboxylase beta chain, mitochondrial) is a component of [this complex].
  Evidence (PMID 15890657; Homo sapiens): Propionyl-CoA carboxylase ([this complex]) is a biotin-dependent mitochondrial enzyme that catalyzes the conversion of propionyl-CoA to D-methylmalonyl-CoA. [this complex] consists of two heterologous subunits, alpha [this complex] and beta [this complex], which are encoded by the nuclear PCCA and PCCB genes, respectively.

Regulated entity: PCC
Identifier: SIGNOR-C414
Members: PCCA, PCCB